Ortholog: 5'-nucleotidase
KEGG ortholog K02566
Symbol: nagD
EC: 3.1.3.5

[Reactions catalysed]
  AMP + H2O <=> Adenosine + Orthophosphate (R00183)
  CMP + H2O <=> Cytidine + Orthophosphate (R00511)
  UMP + H2O <=> Uridine + Orthophosphate (R00963)
  IMP + H2O <=> Inosine + Orthophosphate (R01126)
  GMP + H2O <=> Guanosine + Orthophosphate (R01227)
  dTMP + H2O <=> Thymidine + Orthophosphate (R01569)
  dCMP + H2O <=> Deoxycytidine + Orthophosphate (R01664)
  dGMP + H2O <=> Deoxyguanosine + Orthophosphate (R01968)
  dAMP + H2O <=> Deoxyadenosine + Orthophosphate (R02088)
  dUMP + H2O <=> Deoxyuridine + Orthophosphate (R02102)
  Nicotinamide D-ribonucleotide + H2O <=> Nicotinamide-beta-riboside + Orthophosphate (R02323)
  Xanthosine 5'-phosphate + H2O <=> Xanthosine + Orthophosphate (R02719)
  Nicotinate D-ribonucleotide + H2O <=> Nicotinate D-ribonucleoside + Orthophosphate (R03346)
  2'-Deoxyinosine 5'-phosphate + H2O <=> Deoxyinosine + Orthophosphate (R12958)

[Pathways]
  Purine metabolism (map00230)
  Pyrimidine metabolism (map00240)
  Nicotinate and nicotinamide metabolism (map00760)
  Metabolic pathways (map01100)
  Biosynthesis of secondary metabolites (map01110)
  Nucleotide metabolism (map01232)

[Modules]
  Adenine ribonucleotide degradation, AMP => Urate (M00958)
  Guanine ribonucleotide degradation, GMP => Urate (M00959)

[Functional classification]
  Enzymes > 3. Hydrolases > 3.1  Acting on ester bonds > 3.1.3  Phosphoric-monoester hydrolases > 3.1.3.5  5'-nucleotidase

[Genes in model organisms]
  Escherichia coli K-12 MG1655: umpH

[Cross-references]
  COG: COG0647
  GO: 0008253

[References]
  Plumbridge JA. Sequence of the nagBACD operon in Escherichia coli K12 and pattern of transcription within the nag regulon. Mol Microbiol 3:505-15 (1989) PMID:2668691
